Compound: Ascosalitoxin
KEGG compound C10766

## Properties
* Formula: C15H20O4
* Exact mass: 264.1362
* Mol weight: 264.32

## Cross-references
* CAS: 152982-97-3
* PubChem: 12949
* ChEBI: 2870
* KNApSAcK: C00002639
* NIKKAJI: J2.779.452A
